Organism: Pseudomonas aeruginosa PAO1
Location: Cytoplasmic
General function: negative regulation of transcription, DNA-templated
Specific function: DNA binding

Protein: probable transcriptional regulator (PA0167)